EC 3.5.4.35: tRNA(cytosine(8)) deaminase

Reaction catalysed:
- cytidine(8) in tRNA + H2O + H(+) = uridine(8) in tRNA + NH4(+)
Comments:
- The enzyme from Methanopyrus kandleri specifically catalyzes the deamimation of cytosine at poition 8 of tRNA in 30 different tRNAs.
- This cytosine-to-uracil editing guarantees the proper folding and functionality of the tRNAs.
Class: Hydrolases (EC 3.-.-.-) > Acting on carbon-nitrogen bonds, other than peptide bonds (EC 3.5.-.-) > In cyclic amidines (EC 3.5.4.-)
Rhea reactions: cytidine(8) in tRNA + H2O + H(+) = uridine(8) in tRNA + NH4(+) (RHEA:50964)
Cofactors recorded on its proteins: Zn(2+) (1)

Swiss-Prot proteins (1 in 1 organisms):
- Methanopyrus kandleri (strain AV19 / DSM 6324 / JCM 9639 / NBRC 100938): MK0935 (Q8TWU6)
